Reaction: UDP-D-glucose + cis-Zeatin <-> UDP + O-beta-D-Glucopyranosyl-cis-zeatin (SABIO-RK)
Pathways: Biosynthesis of secondary metabolites; Zeatin biosynthesis
KEGG Reaction: R07260
MetaNetX Reaction: MNXR152459
Rhea Reaction: 20684 20683 20682 20681

Zea mays: cis-zeatin O-beta-D-glucosyltransferase (EC 2.4.1.215), CISZOG2 (Q8RXA5). Source: O-glucosylation of cis-zeatin in maize. Characterization of genes, enzymes, and endogenous cytokinins (PMID 12644686).
  UDP-D-glucose + cis-Zeatin => UDP + O-beta-D-Glucopyranosyl-cis-zeatin; recombinant; pH 7.5, 27 °C; Km(cis-Zeatin) 9.6e-05 M, concentration(UDP-D-glucose) 0.004 M, concentration(cis-Zeatin) 0 to 7.5e-07 M
  cis-Zeatin + UDP-D-glucose => UDP + O-beta-D-Glucopyranosyl-cis-zeatin; recombinant; pH 7.5, 27 °C; concentration(UDP-D-glucose) 0 to 0.004 M, Km(UDP-D-glucose) 0.00059 M, concentration(cis-Zeatin) 0.0001 M
Zea mays: cis-zeatin O-beta-D-glucosyltransferase (EC 2.4.1.215), CISZOG1 (Q93XP7). Source: O-glucosylation of cis-zeatin in maize. Characterization of genes, enzymes, and endogenous cytokinins (PMID 12644686).
  UDP-D-glucose + cis-Zeatin => O-beta-D-Glucopyranosyl-cis-zeatin + UDP; recombinant; pH 7.5, 27 °C; Km(cis-Zeatin) 4.6e-05 M, concentration(cis-Zeatin) 0 to 7.5e-07 M, concentration(UDP-D-glucose) 0.004 M
  cis-Zeatin + UDP-D-glucose => O-beta-D-Glucopyranosyl-cis-zeatin + UDP; recombinant; pH 7.5, 27 °C; concentration(UDP-D-glucose) 0 to 0.004 M, Km(UDP-D-glucose) 0.00011 M, concentration(cis-Zeatin) 0.0001 M